enediyne biosynthesis protein E5
KEGG ortholog K21163
Symbol: sgcE5, ncsE5, kedE5

Pathways
* Biosynthesis of enediyne antibiotics (map01059)
* Metabolic pathways (map01100)
* Biosynthesis of secondary metabolites (map01110)

Modules
* 9-membered enediyne core biosynthesis, malonyl-CoA => 3-hydroxyhexadeca-4,6,8,10,12,14-hexaenoyl-ACP => 9-membered enediyne core (M00824)

Functional classification
* KEGG Orthology (KO) > Brite Hierarchies > Protein families: metabolism > Polyketide biosynthesis proteins
* Polyketide biosynthesis proteins > Polyketide tailoring proteins > Others

References
* Liu W et al. Biosynthesis of the enediyne antitumor antibiotic C-1027. Science 297:1170-3 (2002) PMID:12183628 [sgcE5]
* Liu W et al. The neocarzinostatin biosynthetic gene cluster from Streptomyces carzinostaticus ATCC 15944 involving two iterative type I polyketide synthases. Chem Biol 12:293-302 (2005) PMID:15797213 [ncsE5]
* Lohman JR et al. Cloning and sequencing of the kedarcidin biosynthetic gene cluster from Streptoalloteichus sp. ATCC 53650 revealing new insights into biosynthesis of the enediyne family of antitumor antibiotics. Mol Biosyst 9:478-91 (2013) PMID:23360970 [kedE5]
